Organism: Homo sapiens
Source: HPA subcellular, additional location

Members (5):
- CFAP58, DCTN4, DNAI2, GRK4, SPEM1

Category: Calyx